Schematic comparison between CiTLR22a- and CiTLR22b-mediated signaling pathways
Thoroughly Remold the Localization and Signaling Pathway of TLR22. Jianfei Ji, et al. Front Immunol. 2019;10:3003. PMC6978911, F8

Schematic comparison between CiTLR22a- and CiTLR22b-mediated signaling pathways. Both CiTLR22a and CiTLR22b localize to lysosome, recognize dsRNA, and recruit MyD88 adaptor molecule. CiTLR22a inhibits IRAK3 expression, enhances the protein and phosphorylation levels of IRF7, and facilitates the IFN and NF-κB pathways. However, CiTLR22b promotes IRAK3 expression, inhibits the phosphorylation level of IRF7 and protein level of IRF3, and plays a negative role in initiating the IFN and NF-κB pathways.

Possible Homo sapiens genes, matched automatically to the figure's text: MYD88, IRAK3, IRF7, IRF3
